SynGO synapse annotation of Snap25
GO-CAM causal activity model. Organism: Rattus norvegicus.
Rationale: Co-labeling with CAST revealed distribution of the t-SNARE proteins syntaxin and synaptosomal-associated protein of 25 kDa (SNAP-25) in the AZ as well as in the extrasynaptic membrane surrounding the AZ (SZ).. Experimental description: Twelve adult male Sprague-Dawley rats, 8-12 weeks of age, were used

Annotated activities:
1. activity of Snap25 [cell-based assay, electron microscopy, immunodetection assay: PMID 15983999]
   occurs in: extrinsic component of presynaptic membrane (part of hippocampal formation) [PMID 15983999]

Gene products: Snap25